A KEGG ortholog group

This ortholog is ESX secretion-associated protein EspL.
KEGG ortholog K27102
Symbol: espL

## Genes in model organisms
Mycobacterium tuberculosis H37Rv: espL
